Regulon: BirA regulon
Species: Vibrio salmonicida LFI1238
Database: RegPrecise 3
Biological process: Biotin biosynthesis
Effector: Biotin
Regulator family: BirA
Regulator locus tag: VSAL_I2876
Regulog: BirA - Vibrionales
Regulator type: Transcription factor
Regulation mode: repressor
Size: 5 genes in 2 operons
Method: comparative genomics reconstruction; positions are relative to the first gene's start codon

Regulated operons:
Operon bioA
  Site: CTGTCAACC-(15)-AGTTTACAA at -44 (score 8.6)
  bioA (VSAL_II0861): Adenosylmethionine-8-amino-7-oxononanoate aminotransferase (EC 2.6.1.62)
Operon bioB-bioF-bioC-bioD
  Site: TTGTAAACT-(15)-GGTTGACAG at -95 (score 8.6)
  bioB (VSAL_II0860): Biotin synthase (EC 2.8.1.6)
  bioF (VSAL_II0859): 8-amino-7-oxononanoate synthase (EC 2.3.1.47)
  bioC (VSAL_II0858): Biotin synthesis protein bioC
  bioD (VSAL_II0857): Dethiobiotin synthetase (EC 6.3.3.3)
